A KEGG ortholog group

[Reactions catalysed]
- Salicylate + Oxygen + NADH + H+ <=> Catechol + CO2 + NAD+ + H2O (R00818)
- 1-Hydroxy-2-naphthoate + NADH + H+ + Oxygen <=> Naphthalene-1,2-diol + CO2 + NAD+ + H2O (R05632)
- 3-Methylsalicylate + Oxygen + NADH + H+ <=> 2,3-Dihydroxytoluene + NAD+ + CO2 + H2O (R06915)
- 4-Hydroxymethylsalicylate + Oxygen + NADH + H+ <=> 4-Hydroxymethylcatechol + NAD+ + H2O + CO2 (R06936)
- 4-Methylsalicylate + Oxygen + NADH + H+ <=> 4-Methylcatechol + NAD+ + H2O + CO2 (R06939)

[Pathways]
- Dioxin degradation (map00621)
- Polycyclic aromatic hydrocarbon degradation (map00624)
- Naphthalene degradation (map00626)
- Metabolic pathways (map01100)
- Microbial metabolism in diverse environments (map01120)
- Degradation of aromatic compounds (map01220)

[Functional classification]
- Enzymes > 1. Oxidoreductases > 1.14  Acting on paired donors, with incorporation or reduction of molecular oxygen > 1.14.13  With NADH or NADPH as one donor, and incorporation of one atom of oxygen into the other donor > 1.14.13.1  salicylate 1-monooxygenase

Name of this ortholog: salicylate hydroxylase
KEGG ortholog K00480
EC: 1.14.13.1

[Cross-references]
- COG: COG0654
- GO: 0018658

[References]
- You IS et al. Nucleotide sequence analysis of the Pseudomonas putida PpG7 salicylate hydroxylase gene (nahG) and its 3'-flanking region. Biochemistry 30:1635-41 (1991) PMID:1993181
